Oxidized Latia luciferin
KEGG compound C03527

[Properties]
  Formula: C13H22O
  Exact mass: 194.1671
  Mol weight: 194.31

[Reactions]
  Latia luciferin + Reduced acceptor + 2 Oxygen <=> Oxidized Latia luciferin + hn + Formate + Acceptor + CO2 + H2O (R03907, EC 1.14.99.21)

[Cross-references]
  PubChem: 6335
  NIKKAJI: J45.860K
